SynGO synapse annotation of Mlf2
Organism: Mus musculus
Type: Gene Ontology causal activity model
Rationale: Cultured hippocampal neurons were immunostained for endogenous MLF2, pre-synaptic marker protein synaptophysin (SYP) and postsynaptic marker PSD95 (DLG4). Confocal microscopy confirmed synaptic localization for MLF2 by partial co-localization with both marker proteins. The data does not support a more specific annotation to either pre- or post-synaptic compartments. --- The experimental data annotated here will be included in an upcoming manuscript (by the SynGO consortium) that describes the SynGO 1.2 update, when a PMID is available this annotation will be updated with the respective reference.. Experimental description: Microscopy experiments were performed in cultured hippocampal mouse neurons. antibody: SantaCruz, sc-166874, Mouse, poly
Gene products: Mlf2

Annotated activities:
1. activity of Mlf2 [cell-based assay, confocal microscopy, immunodetection assay: PMID 31171447]
   occurs in: synapse (part of glutamatergic synapse (part of cerebral cortex)) [PMID 31171447]